BBS4 (Bardet-Biedl syndrome 4)
Signalling relations curated in SPIKE. Organism: Homo sapiens.

Interacts with: PCM1 (IP) [PMID 16189514]